MNXR188241: Homoserine O-succinyltransferase

Reaction: succinyl-CoA + L-homoserine = CoA + O-succinyl-L-homoserine
Mass and charge balanced.
Compounds:
- succinyl-CoA (MNXM1104774; chebi:57292), C25H35N7O19P3S, charge -5, SMILES CC(C)(COP(=O)([O-])OP(=O)([O-])OC[C@H]1O[C@@H](N2C=NC3=C2N=CN=C3N)[C@H](O)[C@@H]1OP(=O)([O-])[O-])[C@@H](O)C(=O)NCCC(=O)NCCSC(=O)CCC(=O)[O-]
- L-homoserine (MNXM353; chebi:57476), C4H9NO3, charge 0, SMILES [NH3+][C@@H](CCO)C(=O)[O-]
- CoA (MNXM727276; chebi:57287), C21H32N7O16P3S, charge -4, SMILES CC(C)(COP(=O)([O-])OP(=O)([O-])OC[C@H]1O[C@@H](N2C=NC3=C2N=CN=C3N)[C@H](O)[C@@H]1OP(=O)([O-])[O-])[C@@H](O)C(=O)NCCC(=O)NCCS
- O-succinyl-L-homoserine (MNXM820; chebi:57661), C8H12NO6, charge -1, SMILES [NH3+][C@@H](CCOC(=O)CCC(=O)[O-])C(=O)[O-]
EC numbers: 2.3.1.46 (homoserine O-succinyltransferase)

The same reaction in each source database:
- BiGG HSST (Homoserine O-succinyltransferase): Coenzyme A + O-Succinyl-L-homoserine = L-Homoserine + Succinyl-CoA
- KEGG R01777 (succinyl-CoA:L-homoserine O-succinyltransferase): Succinyl-CoA + L-Homoserine <=> CoA + O-Succinyl-L-homoserine
- MetaCyc HOMSUCTRAN-RXN: succinyl-CoA + L-homoserine => O-succinyl-L-homoserine + coenzyme A
- Rhea 22008: L-homoserine + succinyl-CoA = O-succinyl-L-homoserine + CoA
- SABIO-RK 1870: Succinyl-CoA + L-Homoserine = Coenzyme A + O-Succinyl-L-homoserine
- ModelSEED rxn01304 (Succinyl-CoA:L-homoserine O-succinyltransferase; Homoserine O-Succinyltransferase; R01777; homoserine O-succinyltransferase; homoserine O-transsuccinylase; homoserine succinyltransferase; succinyl-CoA:L-homoserine O-succinyltransferase): Succinyl-CoA + L-Homoserine = CoA + O-Succinyl-L-homoserine
- ModelSEED rxn33981 (Homoserine O-Succinyltransferase; JM_Cre_357; Succinyl-CoA:L-homoserine O-succinyltransferase; homoserine O-succinyltransferase; homoserine O-transsuccinylase; homoserine succinyltransferase; succinyl-CoA:L-homoserine O-succinyltransferase): Succinyl-CoA + L-Homoserine = CoA + O-Succinyl-L-homoserine
- VMH HSST: Succinyl-CoA + L-homoserine => Coenzyme A + O-Succinyl-L-homoserine
